References for The Antimicrobial Pore-forming Pandinin (Pin) Family (TC 1.C.124)

Belokoneva, O.S., H. Satake, E.L. Mal'tseva, N.P. Pal'mina, E. Villegas, T. Nakajima, and G. Corzo. (2004). Pore formation of phospholipid membranes by the action of two hemolytic arachnid peptides of different size. Biochim. Biophys. Acta. 1664: 182-188.
Bertelsen, M., M.M. Lacey, T. Nichol, and K. Miller. (2023). Mechanistic Insight into the Early Stages of Toroidal Pore Formation by the Antimicrobial Peptide Smp24. Pharmaceutics 15:.
Nomura, K., G. Corzo, T. Nakajima, and T. Iwashita. (2004). Orientation and pore-forming mechanism of a scorpion pore-forming peptide bound to magnetically oriented lipid bilayers. Biophys. J. 87: 2497-2507.
Nomura, K., G. Ferrat, T. Nakajima, H. Darbon, T. Iwashita, and G. Corzo. (2005). Induction of morphological changes in model lipid membranes and the mechanism of membrane disruption by a large scorpion-derived pore-forming peptide. Biophys. J. 89: 4067-4080.
Orivel, J., V. Redeker, J.P. Le Caer, F. Krier, A.M. Revol-Junelles, A. Longeon, A. Chaffotte, A. Dejean, and J. Rossier. (2001). Ponericins, new antibacterial and insecticidal peptides from the venom of the ant Pachycondyla goeldii. J. Biol. Chem. 276: 17823-17829.
Rodríguez, A., E. Villegas, A. Montoya-Rosales, B. Rivas-Santiago, and G. Corzo. (2014). Characterization of antibacterial and hemolytic activity of synthetic pandinin 2 variants and their inhibition against Mycobacterium tuberculosis. PLoS One 9: e101742.
Velasco-Bolom, J.L., G. Corzo, and R. Garduño-Juárez. (2017). Molecular dynamics simulation of the membrane binding and disruption mechanisms by antimicrobial scorpion venom-derived peptides. J Biomol Struct Dyn 1-15. [Epub: Ahead of Print]
Wu, S., Y. Nie, X.C. Zeng, H. Cao, L. Zhang, L. Zhou, Y. Yang, X. Luo, and Y. Liu. (2014). Genomic and functional characterization of three new venom peptides from the scorpion Heterometrus spinifer. Peptides 53: 30-41.